Representation of the metabolite profiles involved in the glycolysis pathway
Blocking hexose entry into glycolysis activates alternative metabolic conversion of these sugars and upregulates pentose metabolism in Aspergillus nidulans. Claire Khosravi, et al. BMC Genomics. 2018;19:214. PMC5863803, F4

Representation of the metabolite profiles involved in the glycolysis pathway. The Y axis corresponds to the values of Additional file : Table S2
